Text mining of the figure suggests these Homo sapiens genes: TRAF3, TRAF2, TRIM32, MDM2, GAN, TRAF6, TCAP, TRA, TAB2, MTOR, FOXO1
Text mining of the figure suggests these Mus musculus genes: Traf3, Traf2, Trim32, Mdm2, Gan, Traf6, Tcap, Tab2, Mtor, Foxo1

Caption: Summary of roles of different E3 ligases on the development of cardiac hypertrophy. The figure represents different pathways through which different E3 ligases of the UPS coordinates cardiac hypertrophic response. Different E3 ligases promoting/inhibiting the specific step in the signaling pathway are shown in the figure. E3 ligases are shown as blue ovals. The nucleus is shown at the bottom with nuclear membrane shown as a brown dashed line.
Paper: Emergence of Members of TRAF and DUB of Ubiquitin Proteasome System in the Regulation of Hypertrophic Cardiomyopathy. Ishita Gupta, et al. Front Genet. 2018;9:336. PMC6110912, F1
Pathway figure: Summary of roles of different E3 ligases on the development of cardiac hypertrophy
